MNXR200122: phospholipase A2

Reaction: a 2-lysophosphatidylcholine (MNXM1108004) + (4Z,7Z,10Z,13Z,16Z,19Z)-docosahexaenoate (MNXM7161) = a 1-acyl-2-docosahexaenoyl-phosphatidylcholine (MNXM1562599) + H2O (WATER)
Not balanced or not checked.
EC numbers: 3.1.1.4 (phospholipase A2)

The same reaction in each source database:
- MetaCyc RXN-23559: a 1-acyl-2-docosahexaenoyl-phosphatidylcholine + H2O => a 2-lysophosphatidylcholine + (4Z,7Z,10Z,13Z,16Z,19Z)-docosahexaenoate + H+
